MNXR147398: oleoyl-[acyl-carrier-protein] hydrolase

Reaction: hexadecanoate (MNXM108) + H(+) (MNXM1) + a soluble [acyl-carrier protein] (MNXM740695) = O-(S-hexadecanoylpantetheine-4'-phosphoryl)-L-serine residue (MNXM728537) + H2O (WATER)
Mass and charge balanced.
EC numbers: 3.1.2.14 (oleoyl-[acyl-carrier-protein] hydrolase)

The same reaction in each source database:
- MetaCyc RXN-9549: a palmitoyl-[acp] + H2O => palmitate + a soluble [acyl-carrier protein] + H+
